cypermethrin
Rhipicephalus microplus, Comparative Toxicogenomics Database, MeSH C017160

Effects on cell and tissue processes:
- [cypermethrin co-treated with Chlorpyrifos] results in decreased reproduction, in Genitalia (PMID 31743471)
